MNXR102926: Phospholipid: diacylglycerol acyltransferase (18:1(9Z))

Reaction: 1,2-Diacyl-sn-glycerol (1-octadecanoyl,2-(9Z)-octadecenoyl, 18:0/18:1(9Z)) + 1-(11Z)-octadecenoyl,2-(9Z)-octadecenoyl-sn-glycerol 3-phosphate = Triacylglycerol (18:0/18:1(9Z)/18:1(9Z)) + 1-(11E-octadecenoyl)-sn-glycero-3-phosphate
Not balanced or not checked.

The same reaction in each source database:
- BiGG PLDAGAT1801819Z1819Z3 (Phospholipid: diacylglycerol acyltransferase (18:1(9Z))): 1-octadec-11-enoyl-sn-glycerol 3-phosphate + Triacylglycerol (18:0/18:1(9Z)/18:1(9Z)) = 1,2-Diacyl-sn-glycerol (1-octadecanoyl,2-(9Z)-octadecenoyl, 18:0/18:1(9Z)) + 1-(11Z)-octadecenoyl,2-(9Z)-octadecenoyl-sn-glycerol 3-phosphate
